# Deleted entry
EC 2.4.1.235
Class: Transferases > Glycosyltransferases > Hexosyltransferases

## Comment
  Deleted entry: cyanidin 3-O-rutinoside 5-O-glucosyltransferase. Enzyme is identical to EC 2.4.1.116, cyanidin 3-O-rutinoside 5-O-glucosyltransferase

## History
  EC 2.4.1.235 created 2004, deleted 2006
